Liu2017 - chemotherapy targeted model of tumor immune system (BioModels BIOMD0000000930)

Organism: Homo sapiens
Publication: doi:10.1016/j.chaos.2017.03.002
Annotated as: NCIT:C94498, GO:0002418

Its a mathematical model reflecting chemotherapy response in tumor immune interaction system. Model encoded by Sarubini Kananathan and annotated+submitted to Biomodels by Krishna Tiwari

Compartments: Tumor Microenvironment (size 1) NCIT:C94498

Species
- Tumor Cell Population (T): symbol Tumor_Cell_Population__T; initial 1e+07; NCIT:C12922
- Effector immune cell population (N): symbol Effector_immune_cell_population__N; initial 300000
- Circulating lymphocyte population (C): symbol Circulating_lymphocyte_population__C; initial 6.25e+10; BTO:0000775
- Chemotherapeutic drug concentration (M): symbol Chemotherapeutic_drug_concentration__M; initial 0.45; CHEBI:23888

Reactions
1. reaction_1: (nothing) => Tumor Cell Population (T)
   rate = Tumor_Microenvironment * Function_for_reaction_1(a, Tumor_Cell_Population__T, b)
2. reaction_2: Tumor Cell Population (T) => (nothing)
   modifier: Effector immune cell population (N) (raises the rate)
   rate = Tumor_Microenvironment * Function_for_reaction_2(c1, Effector_immune_cell_population__N, Tumor_Cell_Population__T)
3. reaction_3: Tumor Cell Population (T) => (nothing)
   modifier: Chemotherapeutic drug concentration (M) (raises the rate)
   rate = Tumor_Microenvironment * Function_for_reaction_3(Kt, Chemotherapeutic_drug_concentration__M, Tumor_Cell_Population__T)
4. reaction_4: (nothing) => Effector immune cell population (N)
   rate = Tumor_Microenvironment * Constant_flux__irreversible(alpha1)
5. reaction_5: (nothing) => Effector immune cell population (N)
   modifier: Tumor Cell Population (T) (raises the rate)
   rate = Tumor_Microenvironment * Function_for_reaction_5(g, Tumor_Cell_Population__T, s, Effector_immune_cell_population__N)
6. reaction_6: Effector immune cell population (N) => (nothing)
   rate = Tumor_Microenvironment * mu * Effector_immune_cell_population__N
7. reaction_7: Effector immune cell population (N) => (nothing)
   modifier: Tumor Cell Population (T) (raises the rate)
   rate = Tumor_Microenvironment * Function_for_reaction_7(p, Tumor_Cell_Population__T, Effector_immune_cell_population__N)
8. reaction_8: Effector immune cell population (N) => (nothing)
   modifier: Chemotherapeutic drug concentration (M) (raises the rate)
   rate = Tumor_Microenvironment * Function_for_reaction_8(Kn, eta, Chemotherapeutic_drug_concentration__M, Effector_immune_cell_population__N)
9. reaction_9: (nothing) => Circulating lymphocyte population (C)
   rate = Tumor_Microenvironment * Constant_flux__irreversible(alpha2)
10. reaction_10: Circulating lymphocyte population (C) => (nothing)
   rate = Tumor_Microenvironment * beta * Circulating_lymphocyte_population__C
11. reaction_11: Circulating lymphocyte population (C) => (nothing)
   modifier: Chemotherapeutic drug concentration (M) (raises the rate)
   rate = Tumor_Microenvironment * Function_for_reaction_11(Kc, eta, Chemotherapeutic_drug_concentration__M, Circulating_lymphocyte_population__C)
12. reaction_12: Chemotherapeutic drug concentration (M) => (nothing)
   rate = Tumor_Microenvironment * gamma * Chemotherapeutic_drug_concentration__M
13. reaction_13: (nothing) => Chemotherapeutic drug concentration (M)
   rate = Tumor_Microenvironment * Constant_flux__irreversible(Vm)
14. reaction_14: Chemotherapeutic drug concentration (M) => (nothing)
   modifier: Tumor Cell Population (T) (raises the rate)
   rate = Tumor_Microenvironment * Function_for_reaction_14(kt, Tumor_Cell_Population__T, Chemotherapeutic_drug_concentration__M)

Functions
- Function_for_reaction_1(a, T, b) = a * T * (1 - b * T)
- Function_for_reaction_3(Kt, M, T) = Kt * M * T
- Function_for_reaction_2(c1, N, T) = c1 * N * T
- Function_for_reaction_5(g, T, s, N) = g * T / (s + T) * N
- Function_for_reaction_7(p, T, N) = p * T * N
- Function_for_reaction_8(Kn, eta, M, N) = Kn * (1 - eta) * M * N
- Function_for_reaction_11(Kc, eta, M, C) = Kc * (1 - eta) * M * C
- Function_for_reaction_14(kt, T, M) = kt * T * M
- Constant_flux__irreversible(v) = v

Parameters
a = 0.431; b = 1.02e-14; c1 = 3.41e-10; mu = 0.0412; g = 0.015; s = 20.2; Kc = 0.6; Kn = 0.6; Kt = 0.8; kt = 3.2e-09; p = 2e-11; alpha1 = 12000
alpha2 = 7.5e+08; beta = 0.012; gamma = 0.9; Vm = 0.45; eta = 0